S-linalool synthase
KEGG ortholog K22049
Symbol: LIS
EC: 4.2.3.25

[Reactions catalysed]
Geranyl diphosphate + H2O <=> (+)-Linalool + Diphosphate (R07631)

[Pathways]
Monoterpenoid biosynthesis (map00902)
Biosynthesis of secondary metabolites (map01110)

[Functional classification]
Enzymes > 4. Lyases > 4.2  Carbon-oxygen lyases > 4.2.3  Acting on phosphates > 4.2.3.25  S-linalool synthase

[Cross-references]
GO: 0034007

[References]
Dudareva N et al. Evolution of floral scent in Clarkia: novel patterns of S-linalool synthase gene expression in the C. breweri flower. Plant Cell 8:1137-48 (1996) PMID:8768373
